Bioinformatics analysis of data
FOSL1 is a novel mediator of endotoxin/lipopolysaccharide-induced pulmonary angiogenic signaling. Christopher R. Nitkin, et al. Sci Rep. 2020;10:13143. PMC7403357, F3

Bioinformatics analysis of data. (A) IPA-generated map linking FOSL1 to angiogenesis or vasculogenesis genes; (B) Identification of targets downstream of FOSL1 by JASPAR ranked by score. Image created in Ingenuity Pathway Analysis (https://digitalinsights.qiagen.com/products-overview/discovery-insights-portfolio/analysis-and-visualization/qiagen-ipa/) and assembled in Adobe Illustrator 24.1.0 for Mac (https://www.adobe.com/products/illustrator.html).

Text mining of the figure suggests these Homo sapiens genes: PROK2, SP100, HPX, MDK, PRKCB, F10, IGF1, CXCL10, CSF2, OLFM4, ECT2, S1PR5, IL18BP, AIF1, MYL7, NELL1, ITGAM, RNF213, FAS, HS6ST2, NDP, ADAM12, TWIST1, SYK, SELL, ITGB3, KIT, FERMT3, CR2, APLN, SEMA4D, PIM3, LGALS9B, PRKCD, SRGN, HCK, RGCC, ZBTB16, PML
